Regulon: BetI regulon
Organism: Erwinia carotovora subsp. atroseptica SCRI1043
Source: RegPrecise 3
Regulator type: Transcription factor
Regulation mode: repressor
Size: 4 genes in 2 operons
Method: comparative genomics reconstruction; positions are relative to the first gene's start codon
Biological process: Glycine betaine synthesis
Effector: Choline
Regulator family: TetR
Regulator locus tag: ECA1744
Regulog: BetI - Enterobacteriales

Regulated operons:
- betT. Site: TTGATTGAACGTTCAATAAA at -274 (score 7). Genes: betT (ECA1743): choline transporter of high affinity.
- betI-betB-betA. Site: TTTATTGAACGTTCAATCAA at -103 (score 7). Genes: betI (ECA1744): transcriptional regulator of glycine betaine synthesis; betB (ECA1745): betaine aldehyde dehydrogenase, NAD-dependent; betA (ECA1746): choline dehydrogenase.
